didemnin B, nordidemnin B, dehydrodidemnin B (aplidine), didemnin X and 1 more biosynthetic gene cluster from Tistrella mobilis KA081020-065 (MIBiG BGC0000985)

Organism: Tistrella mobilis KA081020-065 (NCBI taxon 1110502)
Biosynthetic class: NRPS, Type I (thioesterases didJ (Type I); release by macrolactamization); PKS
Locus: CP003239.1, positions 674941-729697
Annotation: completeness complete, quality questionable.

Compounds
- didemnin B: C57H89N7O15, 1111.6417 Da; SMILES CC[C@H](C)[C@@H]1[C@H](CC(=O)O[C@H](C(=O)[C@@H](C(=O)N[C@H](C(=O)N2CCC[C@H]2C(=O)N([C@H](C(=O)O[C@@H]([C@@H](C(=O)N1)NC(=O)[C@@H](CC(C)C)N(C)C(=O)[C@@H]3CCCN3C(=O)C(C)O)C)CC4=CC=C(C=C4)OC)C)CC(C)C)C)C(C)C)O; bioactivity: cytotoxic, surfactant; database ids pubchem:13895197
- nordidemnin B: C56H87N7O15, 1097.6260 Da; SMILES C[C@@H]1[C@@H](C(=O)N[C@@H]([C@H](CC(=O)O[C@H](C(=O)[C@@H](C(=O)N[C@H](C(=O)N2CCC[C@H]2C(=O)N([C@H](C(=O)O1)CC3=CC=C(C=C3)OC)C)CC(C)C)C)C(C)C)O)C(C)C)NC(=O)C(CC(C)C)N(C)C(=O)[C@@H]4CCCN4C(=O)[C@H](C)O; database ids pubchem:70698166, pubchem:164049
- dehydrodidemnin B (aplidine): C56H87N7O15, 1097.6260 Da; SMILES C[C@@H]1[C@@H](C(=O)N[C@@H]([C@H](CC(=O)O[C@H](C(=O)[C@@H](C(=O)N[C@H](C(=O)N2CCC[C@H]2C(=O)N([C@H](C(=O)O1)CC3=CC=C(C=C3)OC)C)CC(C)C)C)C(C)C)O)C(C)C)NC(=O)[C@@H](CC(C)C)N(C)C(=O)[C@@H]4CCCN4C(=O)[C@H](C)O
- didemnin X: C82H130N12O24, 1666.9321 Da; SMILES CCCCCCC[C@H](CC(=O)N[C@@H](CCC(=O)N)C(=O)N[C@@H](CCC(=O)N)C(=O)N[C@@H](CCC(=O)O)C(=O)O[C@@H](C)C(=O)N1CCC[C@H]1C(=O)N(C)[C@H](CC(C)C)C(=O)N[C@H]2[C@@H](OC(=O)[C@@H](N(C(=O)[C@@H]3CCCN3C(=O)[C@@H](NC(=O)[C@H](C(=O)[C@@H](OC(=O)C[C@@H]([C@@H](NC2=O)[C@@H](C)CC)O)C(C)C)C)CC(C)C)C)CC4=CC=C(C=C4)OC)C)O; database ids pubchem:44592545
- didemnin Y: C87H138N14O26, 1794.9907 Da; SMILES CCCCCCC[C@H](CC(=O)N[C@@H](CCC(=O)N)C(=O)N[C@@H](CCC(=O)N)C(=O)N[C@@H](CCC(=O)N)C(=O)N[C@@H](CCC(=O)O)C(=O)O[C@@H](C)C(=O)N1CCC[C@H]1C(=O)N(C)[C@H](CC(C)C)C(=O)N[C@H]2[C@@H](OC(=O)[C@@H](N(C(=O)[C@@H]3CCCN3C(=O)[C@@H](NC(=O)[C@H](C(=O)[C@@H](OC(=O)C[C@@H]([C@@H](NC2=O)[C@@H](C)CC)O)C(C)C)C)CC(C)C)C)CC4=CC=C(C=C4)OC)C)O; database ids pubchem:44592546

Analysis of genes flanking didA-J, and within the Tistrella mobilis genome, did not reveal a discrete AT suggesting the Didemnin polyketide synthase may use the fatty acid synthase FabD

Genes, in cluster order
- didA (TMO_c0602, AFK57212.1; 2123 aa, + strand): DidA. role: scaffold biosynthesis; domain order Condensation_Starter - AMP-binding - PCP - Condensation_LCL - AMP-binding - PCP
- didB (TMO_c0603, AFK57213.1; 1796 aa, + strand): DidB. role: scaffold biosynthesis; domain order Condensation_LCL - CAL_domain - PKS_KR - PCP
- didC (TMO_c0604, AFK57214.1; 1330 aa, + strand): DidC. role: scaffold biosynthesis; domain order Condensation_LCL - AMP-binding - PCP - Condensation_LCL
- didD (TMO_c0605, AFK57215.1; 3853 aa, + strand): DidD. role: scaffold biosynthesis; domain order AMP-binding - nMT - PCP - Epimerization - TIGR01720 - Condensation_DCL - AMP-binding - PCP - Condensation_LCL - AMP-binding - PCP
- didE (TMO_c0606, AFK57216.1; 1705 aa, + strand): DidE. role: scaffold biosynthesis; domain order PKS_KS(Hybrid-KS) - PKS_KR - PCP - Condensation_LCL
- didF (TMO_c0607, AFK57217.1; 1613 aa, + strand): DidF. role: scaffold biosynthesis; domain order CAL_domain - PKS_KR - PCP
- didG (TMO_c0608, AFK57218.1; 1413 aa, + strand): DidG. role: scaffold biosynthesis; domain order PKS_KS(Hybrid-KS) - cMT - PCP
- didH (TMO_c0609, AFK57219.1; 1286 aa, + strand): DidH. role: scaffold biosynthesis; domain order Condensation_LCL - AMP-binding - PCP
- didI (TMO_c0610, AFK57220.1; 873 aa, + strand): DidI. role: scaffold biosynthesis; domain order AMP-binding - PCP
- didJ (TMO_c0611, AFK57221.1; 2163 aa, + strand): DidJ. role: scaffold biosynthesis; domain order Condensation_LCL - AMP-binding - nMT - PCP - Thioesterase
- mbtH (TMO_c0612, AFK57222.1; 77 aa, + strand): MbtH domain-containing protein. role: activation / processing

Assembly line
Modules named Unk have no recorded position, so they may be out of order or listed twice.
Module Unk01 on didA (NRPS type1): adenylation selecting glutamine [Structure-based inference; Sequence-based prediction]
Module Unk02 on didA (NRPS type1): adenylation selecting glutamine [Structure-based inference; Sequence-based prediction]
Module Unk03 on didC (NRPS type1): adenylation selecting proline [Structure-based inference; Sequence-based prediction]
Module Unk04 on didD (NRPS type1): adenylation selecting leucine [Structure-based inference; Sequence-based prediction]
Module Unk05 on didD (NRPS type1): adenylation selecting threonine [Structure-based inference; Sequence-based prediction]
Module Unk06 on didD (NRPS type1): adenylation selecting isoleucine [Structure-based inference; Sequence-based prediction]
Module Unk07 on didH (NRPS type1): adenylation selecting leucine [Structure-based inference; Sequence-based prediction]
Module Unk08 on didI (NRPS type1): adenylation selecting proline [Structure-based inference; Sequence-based prediction]
Module Unk09 on didJ (NRPS type1): adenylation selecting tyrosine [Structure-based inference; Sequence-based prediction]

References: PMID 22458477